MIIP (Homo sapiens): relations recorded in Comparative Toxicogenomics Database

MIIP is affected by FR900359 [PMID 37730182]; Selenium [PMID 19244175]; acrolein [PMID 32699268]; alpha-pinene [PMID 32699268]; aristolochic acid A [PMID 33212167]; benzene [PMID 19162166]; bisphenol A [PMID 25181051, 33670352]; caffeine [PMID 35688186]; cisplatin [PMID 27392435]; copper(II) sulfate [PMID 19549813]; fonofos [PMID 22847954]; ozone [PMID 32699268, 35430440]; parathion [PMID 22847954]; sodium arsenite [PMID 28589171]; sulindac [PMID 11906190]; sunitinib [PMID 31533062]; terbufos [PMID 22847954]; valproic acid [PMID 29154799]; volatile organic compound [PMID 32699268].